Target: ZBTB6
Organism: Homo sapiens
Identifier: Q15916
Protein name: Zinc finger and BTB domain-containing protein 6

Regulation collected from pathway and interaction resources:
Binding partners, no direction known: ATF7IP [HPRD, SPIKE; PMID 15231748]; SKIL [HPRD, SPIKE; PMID 15231748]; ZBTB26 [HuRI, IntAct; PMID 25416956, 32296183]

Intercellular roles and location: intracellular